Receptor: Cd69
Organism: Mus musculus
Protein name: Early activation antigen CD69

Ligands in cell-cell communication lists:
- Lgals1 (Galectin-1): listed by ConnectomeDB2025, LIANA mouse consensus, OmniPath ligrecextra; inferred from the human pair; PMID 24752896, 21427408
- Myl9 (Myosin regulatory light polypeptide 9): listed by ConnectomeDB2025, LIANA mouse consensus; PMID 28783682
- S100a8 (Protein S100-A8): listed by ConnectomeDB2025, LIANA mouse consensus; inferred from the human pair; PMID 26296369
- Myl12a: listed by ConnectomeDB2025; PMID 28783682
- Myl12b (Myosin regulatory light chain 12B): listed by ConnectomeDB2025; inferred from the human pair; PMID 28783682
- S100a9 (Protein S100-A9): listed by ConnectomeDB2025; inferred from the human pair; PMID 26296369